Caption: After its synthesis, dihydrosphingosine is N-acylated by one of 6 ceramide synthase enzymes, each of which have distinct acyl-CoA preference. This produces an array of ceramides bearing different N-acyl chains; in mammals, C14-C26:1 are detected, though C16:0 and C24:1 tend to be the most abundant. The complex sphingolipids are the most abundant cell sphingolipids; ceramides are second most abundant. Production of sphingosine-1-phosphate is tightly regulated, and thus, its abundance is extremely low except under conditions that stimulate its production. Note that almost each step is reversible; much data show that perturbing one enzyme leads to perturbations and/or compensations in other parts of the pathway. Therefore, biology arising from overexpression or inhibition of one enzyme may not always be directly attributable to that enzyme (see text). For the purpose of simplicity, some species of low abundance, and steps not thought to be regulated are not shown. Molecular structures courtesy of avantipolarlipids.com.
Paper: Getting to the heart of the sphingolipid riddle. Britany A Law, et al. Curr Opin Physiol. ;1:111-122. PMC7665081, F1
Pathway figure: Basic pathways of sphingolipid metabolism
